YNCN0020C (SGD:S000006653)
GO-CAM causal activity model. Organism: Saccharomyces cerevisiae S288C.

Annotated activities:
- YNCN0020C acts in regulation of translation in response to stress [direct assay: PMID 27609601]
- YNCN0020C acts in translational elongation [curator inference: PMID 9023104]
- YNCN0020C has ribosome binding [direct assay: PMID 27609601]
- YNCN0020C has translation repressor activity [direct assay: PMID 27609601]
- YNCN0020C has triplet codon-amino acid adaptor activity [match to sequence model: PMID 9023104]
Other statements:
- YNCN0020C (located in cytosol) [curator inference: PMID 9023104]